a 1-acyl-sn-glycero-3-phospho-(1D-myo-inositol) + H2O = 1D-myo-inositol 1-phosphate + a 1-acyl-sn-glycerol + H(+)
Rhea reaction RHEA:86379

Participants:
- a 1-acyl-sn-glycero-3-phospho-(1D-myo-inositol) [1-acyl-sn-glycero-3-phospho-1D-myo-inositol(1−)]: CHEBI:64771; formula C10H17O12PR, charge -1; SMILES *C(=O)OC[C@@H](O)COP(=O)([O-])O[C@@H]1[C@H](O)[C@H](O)[C@@H](O)[C@H](O)[C@H]1O
- H2O [water]: CHEBI:15377; formula H2O, charge 0; SMILES O
- 1D-myo-inositol 1-phosphate [1D-myo-inositol 1-phosphate(2−)]: CHEBI:58433; formula C6H11O9P, charge -2; SMILES O=P([O-])([O-])O[C@@H]1[C@H](O)[C@H](O)[C@@H](O)[C@H](O)[C@H]1O
- a 1-acyl-sn-glycerol [1-acyl-sn-glycerol]: CHEBI:64683; formula C4H7O4R, charge 0; SMILES *C(=O)OC[C@@H](O)CO
- H(+) [hydron]: CHEBI:15378; formula H, charge 1; SMILES [H+]
Reaction SMILES (left to right): *C(=O)OC[C@@H](O)COP(=O)([O-])O[C@@H]1[C@H](O)[C@H](O)[C@@H](O)[C@H](O)[C@H]1O.[H]O[H]>>O=P([O-])([O-])O[C@@H]1[C@H](O)[C@H](O)[C@@H](O)[C@H](O)[C@H]1O.*C(=O)OC[C@@H](O)CO.[H+]
Status: approved, chemically balanced.
Gene Ontology function: GO:0140324 lysophospholipase C activity
General form of 1 reaction(s):
- 1-hexadecanoyl-sn-glycero-3-phospho-(1D-myo-inositol) + H2O = 1-hexadecanoyl-sn-glycerol + 1D-myo-inositol 1-phosphate + H(+) (RHEA:86383)

Enzymes curated in Swiss-Prot (2 proteins, 2 organisms):
- Homo sapiens (Human): GDPD2, Glycerophosphodiester phosphodiesterase 3 (Q9HCC8; physiological direction left-to-right; experimental; PMID:32629025, PMID:32917725)
- Mus musculus (Mouse): Gdpd2, Glycerophosphodiester phosphodiesterase 3 (Q9ESM6; physiological direction left-to-right; by similarity)

Literature: PMID:32917725
